Enzymes of the biosynthetic pathway of L-valine and the synthetic pathway from 2-ketoisovalerate to isobutanol
Current knowledge on isobutanol production with Escherichia coli, Bacillus subtilis and Corynebacterium glutamicum. Bastian Blombach, et al. Bioeng Bugs. 2011 Nov-Dec;2(6):346-350. PMC3242789, F1

Enzymes of the biosynthetic pathway of L-valine and the synthetic pathway from 2-ketoisovalerate to isobutanol. ADH, alcohol dehydrogenase; AHAIR, acetohydroxy isomeroreductase; AHAS, acetohydroxyacid synthase; DHAD, dihydroxyacid dehydratase; KIVD, 2-ketoacid decarboxylase.

Possible Homo sapiens genes, matched automatically to the figure's text: ADH1B, ADH5, ADH1A, ADH7, ADHFE1, ADH1C, ADH6, ADH4
